One subsystem of OptFlux repository model iMA871, a genome-scale metabolic model of an organism that the file does not name: 1 reaction and 1 gene.

1. L-amino acid oxidase, EC 1.4.3.2
   H2O_H2O + L-Aspartate_C4H7NO4 + Oxygen_O2 -> NH3_H3N + Hydrogen peroxide_H2O2 + Oxaloacetate_C4H4O5  (cytoplasm)
   Genes: g176790

Subsystem: Aspartate degradation